Text mining of the figure suggests these Homo sapiens genes: PDGFA, FYN, TSC1, TSC2, MTOR, RHEB, PPARA, PDGFRA

Caption: Molecular map of pathways that lead ROS to cause OPC dysfunctioning in SZ. A molecular map is essential to elucidate the neurobiological mechanisms underlying the impairment of OPC functioning by ROS in the SZ PFC. The map shows that two cellular pathways result in a reduced activation of the mTOR-P70S6K pathway under conditions of increased ROS production and decreased antioxidant levels. The first pathway involves ROS-induced downregulation of PDGFRα, leading to sub-activation of the mTOR-P70S6K pathway. The second AMPK-related pathway leads to inhibition of the mTOR-P70S6K signalling cascade, as well as to downregulation of the transcription of proliferation- and differentiation-related genes. Inactivation of mTOR-P70S6K causes decreased protein synthesis for proliferation and differentiation, and consequently leads to OPC dysfunction. See section 'ROS can cause OPC dysfunctioning - Inactivation of the mTOR-P7056 pathway in SZ OPCs' for a description, for the pertinent references and the list of abbreviations for full names of all components of the molecular map. AMPK, AMP-activated protein kinase; mTOR, mammalian target of rapamycin; OPC, oligodendrocyte precursor cell; PDGF, platelet-derived growth factor; PFC, prefrontal cortex; ROS, reactive oxygen species; SZ, schizophrenia.
Paper: Oxidative stress, prefrontal cortex hypomyelination and cognitive symptoms in schizophrenia. D A Maas, et al. Transl Psychiatry. 2017 Jul;7(7):e1171. PMC5538118, F2
Pathway figure: Molecular map of pathways that lead ROS to cause OPC dysfunctioning in SZ
